MNXR140810: RXN-8075.c

Reaction: D-glyceraldehyde 3-phosphate = enolaldehyde + phosphate
Mass and charge balanced.
Compounds:
- D-glyceraldehyde 3-phosphate (MNXM1372045; chebi:59776), C3H5O6P, charge -2, SMILES O=C[C@H](O)COP(=O)([O-])[O-]
- enolaldehyde (MNXM722979; metacycM:CPD-10807), C3H4O2, charge 0, SMILES C=C(O)C=O
- phosphate (MNXM9; chebi:43474), HO4P, charge -2, SMILES [H]OP(=O)([O-])[O-]
EC numbers: 4.2.3

The same reaction in each source database:
- MetaCyc RXN-8075: D-glyceraldehyde 3-phosphate => enolaldehyde + phosphate
- ModelSEED rxn24594 (RXN-8075.c): Glyceraldehyde3-phosphate = Phosphate + enolaldehyde
